putative transcription factor
KEGG ortholog K03627
Symbol: MBF1

Functional classification
* KEGG Orthology (KO) > Not Included in Pathway or Brite > Unclassified: genetic information processing > Transcription

Genes in model organisms
* Homo sapiens (human): EDF1
* Mus musculus (house mouse): Edf1, Gm11964
* Drosophila melanogaster (fruit fly): mbf1
* Caenorhabditis elegans (nematode): mbf-1
* Saccharomyces cerevisiae (budding yeast): MBF1
* Arabidopsis thaliana (thale cress): MBF1A, MBF1C, MBF1B
* Rattus norvegicus (rat): Edf1
* Danio rerio (zebrafish): edf1
* Schizosaccharomyces pombe (fission yeast): mbf1
* Oryza sativa japonica (Japanese rice): 4341420, 4345388

Cross-references
* COG: COG1813

References
* Ballabio E et al. The dual role of endothelial differentiation-related factor-1 in the cytosol and nucleus: modulation by protein kinase A. Cell Mol Life Sci 61:1069-74 (2004) doi:10.1007/s00018-004-4016-0
* Takemaru K et al. Yeast coactivator MBF1 mediates GCN4-dependent transcriptional activation. Mol Cell Biol 18:4971-6 (1998) PMID:9710580
